RHEA:85083: an N(4)-{beta-D-Gal-(1->4)-beta-D-GlcNAc-(1->2)-alpha-D-Man-(1->3)-[beta-D-GlcNAc-(1->4)]-[beta-D-Gal-(1->4)-beta-D-GlcNAc-(1->2)-alpha-D-Man-(1->6)]-beta-D-Man-(1->4)-beta-D-GlcNAc-(1->4)-[alpha-L-Fuc-(1->6)]-beta-D-GlcNAc}-L-asparaginyl-[protein] + UDP-alpha-D-galactose = an N(4)-{beta-D-Gal-(1->4)-beta-D-GlcNAc-(1->2)-alpha-D-Man-(1->3)-[beta-D-Gal-(1->4)-beta-D-GlcNAc-(1->4)]-[beta-D-Gal-(1->4)-beta-D-GlcNAc-(1->2)-alpha-D-Man-(1->6)]-beta-D-Man-(1->4)-[alpha-L-Fuc-(1->6)]-beta-D-GlcNAc-(1->4)-beta-D-GlcNAc}-L-asparaginyl-[protein] + UDP + H(+)

Participants:
- an N(4)-{beta-D-Gal-(1->4)-beta-D-GlcNAc-(1->2)-alpha-D-Man-(1->3)-[beta-D-GlcNAc-(1->4)]-[beta-D-Gal-(1->4)-beta-D-GlcNAc-(1->2)-alpha-D-Man-(1->6)]-beta-D-Man-(1->4)-beta-D-GlcNAc-(1->4)-[alpha-L-Fuc-(1->6)]-beta-D-GlcNAc}-L-asparaginyl-[protein]: GENERIC:20266; reactive part an N(4)-{beta-D-Gal-(1->4)-beta-D-GlcNAc-(1->2)-alpha-D-Man-(1->3)-[beta-D-GlcNAc-(1->4)]-[beta-D-Gal-(1->4)-beta-D-GlcNAc-(1->2)-alpha-D-Man-(1->6)]-beta-D-Man-(1->4)-beta-D-GlcNAc-(1->4)-[alpha-L-Fuc-(1->6)]-beta-D-GlcNAc}-L-Asn residue (CHEBI:233506)
- UDP-alpha-D-galactose [UDP-α-D-galactose(2−)]: CHEBI:66914; formula C15H22N2O17P2, charge -2; SMILES O=c1ccn([C@@H]2O[C@H](COP(=O)([O-])OP(=O)([O-])O[C@H]3O[C@H](CO)[C@H](O)[C@H](O)[C@H]3O)[C@@H](O)[C@H]2O)c(=O)[nH]1
- an N(4)-{beta-D-Gal-(1->4)-beta-D-GlcNAc-(1->2)-alpha-D-Man-(1->3)-[beta-D-Gal-(1->4)-beta-D-GlcNAc-(1->4)]-[beta-D-Gal-(1->4)-beta-D-GlcNAc-(1->2)-alpha-D-Man-(1->6)]-beta-D-Man-(1->4)-[alpha-L-Fuc-(1->6)]-beta-D-GlcNAc-(1->4)-beta-D-GlcNAc}-L-asparaginyl-[protein]: GENERIC:20496; reactive part an N(4)-{beta-D-Gal-(1->4)-beta-D-GlcNAc-(1->2)-alpha-D-Man-(1->3)-[beta-D-Gal-(1->4)-beta-D-GlcNAc-(1->4)]-[beta-D-Gal-(1->4)-beta-D-GlcNAc-(1->2)-alpha-D-Man-(1->6)]-beta-D-Man-(1->4)-[alpha-L-Fuc-(1->6)]-beta-D-GlcNAc-(1->4)-beta-D-GlcNAc}-L-Asn residue (CHEBI:234190)
- UDP [UDP(3−)]: CHEBI:58223; formula C9H11N2O12P2, charge -3; SMILES O=c1ccn([C@@H]2O[C@H](COP(=O)([O-])OP(=O)([O-])[O-])[C@@H](O)[C@H]2O)c(=O)[nH]1
- H(+) [hydron]: CHEBI:15378; formula H, charge 1; SMILES [H+]
Reaction SMILES (left to right): *N[C@@H](CC(=O)N[C@@H]1O[C@H](CO[C@]2([H])O[C@@H](C)[C@@H](O)[C@@H](O)[C@@H]2O)[C@@H](O[C@@H]2O[C@H](CO)[C@@H](O[C@@H]3O[C@H](CO[C@H]4O[C@H](CO)[C@@H](O)[C@H](O)[C@@H]4O[C@@H]4O[C@H](CO)[C@@H](O[C@@H]5O[C@H](CO)[C@H](O)[C@H](O)[C@H]5O)[C@H](O)[C@H]4NC(C)=O)[C@@H](O[C@@H]4O[C@H](CO)[C@@H](O)[C@H](O)[C@H]4NC(C)=O)[C@H](O[C@H]4O[C@H](CO)[C@@H](O)[C@H](O)[C@@H]4O[C@@H]4O[C@H](CO)[C@@H](O[C@@H]5O[C@H](CO)[C@H](O)[C@H](O)[C@H]5O)[C@H](O)[C@H]4NC(C)=O)[C@@H]3O)[C@H](O)[C@H]2NC(C)=O)[C@H](O)[C@H]1NC(C)=O)C(*)=O.O=C1C=CN([C@@H]2O[C@H](COP(=O)([O-])OP(=O)([O-])O[C@H]3O[C@H](CO)[C@H](O)[C@H](O)[C@H]3O)[C@@H](O)[C@H]2O)C(=O)N1>>*N[C@@H](CC(=O)N[C@@H]1O[C@H](CO[C@]2([H])O[C@@H](C)[C@@H](O)[C@@H](O)[C@@H]2O)[C@@H](O[C@@H]2O[C@H](CO)[C@@H](O[C@@H]3O[C@H](CO[C@H]4O[C@H](CO)[C@@H](O)[C@H](O)[C@@H]4O[C@@H]4O[C@H](CO)[C@@H](O[C@@H]5O[C@H](CO)[C@H](O)[C@H](O)[C@H]5O)[C@H](O)[C@H]4NC(C)=O)[C@@H](O[C@@H]4O[C@H](CO)[C@@H](O[C@@H]5O[C@H](CO)[C@H](O)[C@H](O)[C@H]5O)[C@H](O)[C@H]4NC(C)=O)[C@H](O[C@H]4O[C@H](CO)[C@@H](O)[C@H](O)[C@@H]4O[C@@H]4O[C@H](CO)[C@@H](O[C@@H]5O[C@H](CO)[C@H](O)[C@H](O)[C@H]5O)[C@H](O)[C@H]4NC(C)=O)[C@@H]3O)[C@H](O)[C@H]2NC(C)=O)[C@H](O)[C@H]1NC(C)=O)C(*)=O.O=C1C=CN([C@@H]2O[C@H](COP(=O)([O-])OP(=O)([O-])[O-])[C@@H](O)[C@H]2O)C(=O)N1.[H+]
Status: approved, chemically balanced.

Literature: PMID:16159142, PMID:32597008
